Citric Acid Cycle in an organism that the file does not name
Subsystem of Published model iMP429_fixed, a genome-scale metabolic model of an organism that the file does not name. It holds 3 reactions and 3 genes.
The model file names no subsystems; reactions are grouped by the subsystem or pathway that their identifiers have in BiGG, VMH, KEGG or MetaCyc, so a group may be only a fragment of its pathway.

1. citrate synthase (CS), EC 2.3.3.1, 2.3.3.16, 2.3.3.3
   Acetyl-CoA + H2O + Oxaloacetate -> Citrate + CoA + H+  (cytosol)
   Genes: stu1267

2. aconitase (ACONT), EC 4.2.1.3
   Citrate <-> Isocitrate  (cytosol)
   Genes: stu1268

3. isocitrate dehydrogenase NADP (ICDHy)
   Isocitrate + NADP+ -> 2-Oxoglutarate + CO2 + NADPH  (cytosol)
   Genes: stu1266 Closed in the default model.

Genes: stu1268, stu1267, stu1266